RELL2
Organism: Homo sapiens
Identifier: Q8NC24
Protein name: RELT-like protein 2

Regulation collected from pathway and interaction resources:
- Signalling regulators without a cited paper, each activates RELL2: AKT1 [Wang]
- AR (Androgen receptor) regulates transcription of RELL2 [HTRIdb; PMID 20610535]
- FOXP3 (Forkhead box protein P3) regulates transcription of RELL2 [HTRIdb; PMID 20554955]
- Binding partners, no direction known: OXSR1 [HINT, HuRI, IntAct; PMID 33961781, 25416956, 32296183]; RELL1 [HPMR, HPRD; PMID 16530727, 16389068]

Intercellular roles and location: cell surface, extracellular, intracellular, plasma membrane, plasma membrane transmembrane, receptor, transmembrane, transmembrane predicted